Organism: Homo sapiens
Source: PhosphoSitePlus regulatory sites

Modified sites with a known effect (1):
- S318 phosphorylation: SEKAILQsWTDNERS | function: protein degradation | PMID 38059900

Protein: AZI2 (5-azacytidine induced 2)
Protein type: Unknown function
UniProt: Q9H6S1
